The maFACR engineering strategy and metabolic pathway for the fatty acyl-CoA-dependent production of alkanes and alkenes (ALKs) in engineered Saccharomyces cerevisiae
Engineering an Alcohol-Forming Fatty Acyl-CoA Reductase for Aldehyde and Hydrocarbon Biosynthesis in Saccharomyces cerevisiae. Jee Loon Foo, et al. Front Bioeng Biotechnol. 2020;8:585935. PMC7573125, F1

Schematic illustration of the maFACR engineering strategy and metabolic pathway for the fatty acyl-CoA-dependent production of alkanes and alkenes (ALKs) in engineered Saccharomyces cerevisiae. (A) maFACR converts fatty acyl-CoA to alcohol without releasing the aldehyde intermediate. It putatively has two distinct domains: a fatty acyl-CoA reductase (FACR) domain for reducing fatty acyl-CoA to aldehyde and a fatty aldehyde reductase (FALDR) domain to reduce aldehyde to fatty alcohol. The FALDR domain has catalytic residues A1, A2, and A3, which are found in this work to be Ser126, Tyr152, and Lys156, respectively. (B) Mutating the FALDR catalytic residues A1, A2, and A3 with the S126D, Y152F, and K156A modifications, respectively, inactivates the domain, thus allowing the release of aldehyde from the enzyme. (C) The engineered aldehyde-forming maFACR* is employed for conversion of endogenous fatty acyl-CoAs to aldehydes in S. cerevisiae and subsequent production of ALKs by deformylation of the aldehydes with cADO. To improve aldehyde titer, a transcription regulator (TR) was deleted to increase fatty acyl-CoA production, and ADHs were inactivated to diminish reduction of aldehydes to alcohols. INO1, inositol-3-phosphate synthase.
